PCDHA10 (protocadherin alpha 10)
Signalling relations curated in SPIKE. Organism: Homo sapiens.

Interacts with: CRK [PMID 17474147]; AHSA1 [PMID 17474147]